Curated chemical-gene interactions, Comparative Toxicogenomics Database (part 104 of 110)
Organism: Homo sapiens

- [NOG protein co-treated with Valproic Acid co-treated with the compound co-treated with 4-(5-benzo(1,3)dioxol-5-yl-4-pyridin-2-yl-1H-imidazol-2-yl)benzamide] results in increased expression of SEC22C mRNA (PMID 27188386)
- [NOG protein co-treated with Valproic Acid co-treated with the compound co-treated with 4-(5-benzo(1,3)dioxol-5-yl-4-pyridin-2-yl-1H-imidazol-2-yl)benzamide] results in increased expression of SEC24D mRNA (PMID 27188386)
- [NOG protein co-treated with Valproic Acid co-treated with the compound co-treated with 4-(5-benzo(1,3)dioxol-5-yl-4-pyridin-2-yl-1H-imidazol-2-yl)benzamide] results in increased expression of SEC61B mRNA (PMID 27188386)
- [NOG protein co-treated with Valproic Acid co-treated with the compound co-treated with 4-(5-benzo(1,3)dioxol-5-yl-4-pyridin-2-yl-1H-imidazol-2-yl)benzamide] results in increased expression of SEL1L3 mRNA (PMID 27188386)
- [NOG protein co-treated with Valproic Acid co-treated with the compound co-treated with 4-(5-benzo(1,3)dioxol-5-yl-4-pyridin-2-yl-1H-imidazol-2-yl)benzamide] results in increased expression of SEL1L mRNA (PMID 27188386)
- [NOG protein co-treated with Valproic Acid co-treated with the compound co-treated with 4-(5-benzo(1,3)dioxol-5-yl-4-pyridin-2-yl-1H-imidazol-2-yl)benzamide] results in increased expression of SELENOI mRNA (PMID 27188386)
- [NOG protein co-treated with Valproic Acid co-treated with the compound co-treated with 4-(5-benzo(1,3)dioxol-5-yl-4-pyridin-2-yl-1H-imidazol-2-yl)benzamide] results in increased expression of SELENOP mRNA (PMID 27188386)
- [NOG protein co-treated with Valproic Acid co-treated with the compound co-treated with 4-(5-benzo(1,3)dioxol-5-yl-4-pyridin-2-yl-1H-imidazol-2-yl)benzamide] results in increased expression of SELENOW mRNA (PMID 27188386)
- [NOG protein co-treated with Valproic Acid co-treated with the compound co-treated with 4-(5-benzo(1,3)dioxol-5-yl-4-pyridin-2-yl-1H-imidazol-2-yl)benzamide] results in increased expression of SEMA3C mRNA (PMID 27188386)
- [NOG protein co-treated with Valproic Acid co-treated with the compound co-treated with 4-(5-benzo(1,3)dioxol-5-yl-4-pyridin-2-yl-1H-imidazol-2-yl)benzamide] results in increased expression of SEMA3E mRNA (PMID 27188386)
- [NOG protein co-treated with Valproic Acid co-treated with the compound co-treated with 4-(5-benzo(1,3)dioxol-5-yl-4-pyridin-2-yl-1H-imidazol-2-yl)benzamide] results in increased expression of SEPTIN4 mRNA (PMID 27188386)
- [NOG protein co-treated with Valproic Acid co-treated with the compound co-treated with 4-(5-benzo(1,3)dioxol-5-yl-4-pyridin-2-yl-1H-imidazol-2-yl)benzamide] results in increased expression of SEPTIN6 mRNA (PMID 27188386)
- [NOG protein co-treated with Valproic Acid co-treated with the compound co-treated with 4-(5-benzo(1,3)dioxol-5-yl-4-pyridin-2-yl-1H-imidazol-2-yl)benzamide] results in increased expression of SEPTIN8 mRNA (PMID 27188386)
- [NOG protein co-treated with Valproic Acid co-treated with the compound co-treated with 4-(5-benzo(1,3)dioxol-5-yl-4-pyridin-2-yl-1H-imidazol-2-yl)benzamide] results in increased expression of SERPINB9 mRNA (PMID 27188386)
- [NOG protein co-treated with Valproic Acid co-treated with the compound co-treated with 4-(5-benzo(1,3)dioxol-5-yl-4-pyridin-2-yl-1H-imidazol-2-yl)benzamide] results in increased expression of SERPINE1 mRNA (PMID 27188386)
- [NOG protein co-treated with Valproic Acid co-treated with the compound co-treated with 4-(5-benzo(1,3)dioxol-5-yl-4-pyridin-2-yl-1H-imidazol-2-yl)benzamide] results in increased expression of SERPINI1 mRNA (PMID 27188386)
- [NOG protein co-treated with Valproic Acid co-treated with the compound co-treated with 4-(5-benzo(1,3)dioxol-5-yl-4-pyridin-2-yl-1H-imidazol-2-yl)benzamide] results in increased expression of SERTAD4 mRNA (PMID 27188386)
- [NOG protein co-treated with Valproic Acid co-treated with the compound co-treated with 4-(5-benzo(1,3)dioxol-5-yl-4-pyridin-2-yl-1H-imidazol-2-yl)benzamide] results in increased expression of SETD7 mRNA (PMID 27188386)
- [NOG protein co-treated with Valproic Acid co-treated with the compound co-treated with 4-(5-benzo(1,3)dioxol-5-yl-4-pyridin-2-yl-1H-imidazol-2-yl)benzamide] results in increased expression of SETD9 mRNA (PMID 27188386)
- [NOG protein co-treated with Valproic Acid co-treated with the compound co-treated with 4-(5-benzo(1,3)dioxol-5-yl-4-pyridin-2-yl-1H-imidazol-2-yl)benzamide] results in increased expression of SEZ6 mRNA (PMID 27188386)
- [NOG protein co-treated with Valproic Acid co-treated with the compound co-treated with 4-(5-benzo(1,3)dioxol-5-yl-4-pyridin-2-yl-1H-imidazol-2-yl)benzamide] results in increased expression of SF3B6 mRNA (PMID 27188386)
- [NOG protein co-treated with Valproic Acid co-treated with the compound co-treated with 4-(5-benzo(1,3)dioxol-5-yl-4-pyridin-2-yl-1H-imidazol-2-yl)benzamide] results in increased expression of SFMBT2 mRNA (PMID 27188386)
- [NOG protein co-treated with Valproic Acid co-treated with the compound co-treated with 4-(5-benzo(1,3)dioxol-5-yl-4-pyridin-2-yl-1H-imidazol-2-yl)benzamide] results in increased expression of SFN mRNA (PMID 27188386)
- [NOG protein co-treated with Valproic Acid co-treated with the compound co-treated with 4-(5-benzo(1,3)dioxol-5-yl-4-pyridin-2-yl-1H-imidazol-2-yl)benzamide] results in increased expression of SFRP4 mRNA (PMID 27188386)
- [NOG protein co-treated with Valproic Acid co-treated with the compound co-treated with 4-(5-benzo(1,3)dioxol-5-yl-4-pyridin-2-yl-1H-imidazol-2-yl)benzamide] results in increased expression of SFXN2 mRNA (PMID 27188386)
- [NOG protein co-treated with Valproic Acid co-treated with the compound co-treated with 4-(5-benzo(1,3)dioxol-5-yl-4-pyridin-2-yl-1H-imidazol-2-yl)benzamide] results in increased expression of SFXN3 mRNA (PMID 27188386)
- [NOG protein co-treated with Valproic Acid co-treated with the compound co-treated with 4-(5-benzo(1,3)dioxol-5-yl-4-pyridin-2-yl-1H-imidazol-2-yl)benzamide] results in increased expression of SGCG mRNA (PMID 27188386)
- [NOG protein co-treated with Valproic Acid co-treated with the compound co-treated with 4-(5-benzo(1,3)dioxol-5-yl-4-pyridin-2-yl-1H-imidazol-2-yl)benzamide] results in increased expression of SGK1 mRNA (PMID 27188386)
- [NOG protein co-treated with Valproic Acid co-treated with the compound co-treated with 4-(5-benzo(1,3)dioxol-5-yl-4-pyridin-2-yl-1H-imidazol-2-yl)benzamide] results in increased expression of SGK3 mRNA (PMID 27188386)
- [NOG protein co-treated with Valproic Acid co-treated with the compound co-treated with 4-(5-benzo(1,3)dioxol-5-yl-4-pyridin-2-yl-1H-imidazol-2-yl)benzamide] results in increased expression of SGMS1 mRNA (PMID 27188386)
- [NOG protein co-treated with Valproic Acid co-treated with the compound co-treated with 4-(5-benzo(1,3)dioxol-5-yl-4-pyridin-2-yl-1H-imidazol-2-yl)benzamide] results in increased expression of SGMS2 mRNA (PMID 27188386)
- [NOG protein co-treated with Valproic Acid co-treated with the compound co-treated with 4-(5-benzo(1,3)dioxol-5-yl-4-pyridin-2-yl-1H-imidazol-2-yl)benzamide] results in increased expression of SGPP1 mRNA (PMID 27188386)
- [NOG protein co-treated with Valproic Acid co-treated with the compound co-treated with 4-(5-benzo(1,3)dioxol-5-yl-4-pyridin-2-yl-1H-imidazol-2-yl)benzamide] results in increased expression of SGPP2 mRNA (PMID 27188386)
- [NOG protein co-treated with Valproic Acid co-treated with the compound co-treated with 4-(5-benzo(1,3)dioxol-5-yl-4-pyridin-2-yl-1H-imidazol-2-yl)benzamide] results in increased expression of SH2B3 mRNA (PMID 27188386)
- [NOG protein co-treated with Valproic Acid co-treated with the compound co-treated with 4-(5-benzo(1,3)dioxol-5-yl-4-pyridin-2-yl-1H-imidazol-2-yl)benzamide] results in increased expression of SH2D3A mRNA (PMID 27188386)
- [NOG protein co-treated with Valproic Acid co-treated with the compound co-treated with 4-(5-benzo(1,3)dioxol-5-yl-4-pyridin-2-yl-1H-imidazol-2-yl)benzamide] results in increased expression of SH2D4A mRNA (PMID 27188386)
- [NOG protein co-treated with Valproic Acid co-treated with the compound co-treated with 4-(5-benzo(1,3)dioxol-5-yl-4-pyridin-2-yl-1H-imidazol-2-yl)benzamide] results in increased expression of SH3BGR mRNA (PMID 27188386)
- [NOG protein co-treated with Valproic Acid co-treated with the compound co-treated with 4-(5-benzo(1,3)dioxol-5-yl-4-pyridin-2-yl-1H-imidazol-2-yl)benzamide] results in increased expression of SH3GL3 mRNA (PMID 27188386)
- [NOG protein co-treated with Valproic Acid co-treated with the compound co-treated with 4-(5-benzo(1,3)dioxol-5-yl-4-pyridin-2-yl-1H-imidazol-2-yl)benzamide] results in increased expression of SH3GLB2 mRNA (PMID 27188386)
- [NOG protein co-treated with Valproic Acid co-treated with the compound co-treated with 4-(5-benzo(1,3)dioxol-5-yl-4-pyridin-2-yl-1H-imidazol-2-yl)benzamide] results in increased expression of SH3KBP1 mRNA (PMID 27188386)
- [NOG protein co-treated with Valproic Acid co-treated with the compound co-treated with 4-(5-benzo(1,3)dioxol-5-yl-4-pyridin-2-yl-1H-imidazol-2-yl)benzamide] results in increased expression of SH3PXD2A mRNA (PMID 27188386)
- [NOG protein co-treated with Valproic Acid co-treated with the compound co-treated with 4-(5-benzo(1,3)dioxol-5-yl-4-pyridin-2-yl-1H-imidazol-2-yl)benzamide] results in increased expression of SH3YL1 mRNA (PMID 27188386)
- [NOG protein co-treated with Valproic Acid co-treated with the compound co-treated with 4-(5-benzo(1,3)dioxol-5-yl-4-pyridin-2-yl-1H-imidazol-2-yl)benzamide] results in increased expression of SHANK2 mRNA (PMID 27188386)
- [NOG protein co-treated with Valproic Acid co-treated with the compound co-treated with 4-(5-benzo(1,3)dioxol-5-yl-4-pyridin-2-yl-1H-imidazol-2-yl)benzamide] results in increased expression of SHQ1 mRNA (PMID 27188386)
- [NOG protein co-treated with Valproic Acid co-treated with the compound co-treated with 4-(5-benzo(1,3)dioxol-5-yl-4-pyridin-2-yl-1H-imidazol-2-yl)benzamide] results in increased expression of SHTN1 mRNA (PMID 27188386)
- [NOG protein co-treated with Valproic Acid co-treated with the compound co-treated with 4-(5-benzo(1,3)dioxol-5-yl-4-pyridin-2-yl-1H-imidazol-2-yl)benzamide] results in increased expression of SIAH2 mRNA (PMID 27188386)
- [NOG protein co-treated with Valproic Acid co-treated with the compound co-treated with 4-(5-benzo(1,3)dioxol-5-yl-4-pyridin-2-yl-1H-imidazol-2-yl)benzamide] results in increased expression of SIK1 mRNA (PMID 27188386)
- [NOG protein co-treated with Valproic Acid co-treated with the compound co-treated with 4-(5-benzo(1,3)dioxol-5-yl-4-pyridin-2-yl-1H-imidazol-2-yl)benzamide] results in increased expression of SIX1 mRNA (PMID 27188386)
- [NOG protein co-treated with Valproic Acid co-treated with the compound co-treated with 4-(5-benzo(1,3)dioxol-5-yl-4-pyridin-2-yl-1H-imidazol-2-yl)benzamide] results in increased expression of SKAP2 mRNA (PMID 27188386)
- [NOG protein co-treated with Valproic Acid co-treated with the compound co-treated with 4-(5-benzo(1,3)dioxol-5-yl-4-pyridin-2-yl-1H-imidazol-2-yl)benzamide] results in increased expression of SLC10A4 mRNA (PMID 27188386)
- [NOG protein co-treated with Valproic Acid co-treated with the compound co-treated with 4-(5-benzo(1,3)dioxol-5-yl-4-pyridin-2-yl-1H-imidazol-2-yl)benzamide] results in increased expression of SLC10A7 mRNA (PMID 27188386)
- [NOG protein co-treated with Valproic Acid co-treated with the compound co-treated with 4-(5-benzo(1,3)dioxol-5-yl-4-pyridin-2-yl-1H-imidazol-2-yl)benzamide] results in increased expression of SLC12A2-DT mRNA (PMID 27188386)
- [NOG protein co-treated with Valproic Acid co-treated with the compound co-treated with 4-(5-benzo(1,3)dioxol-5-yl-4-pyridin-2-yl-1H-imidazol-2-yl)benzamide] results in increased expression of SLC12A2 mRNA (PMID 27188386)
- [NOG protein co-treated with Valproic Acid co-treated with the compound co-treated with 4-(5-benzo(1,3)dioxol-5-yl-4-pyridin-2-yl-1H-imidazol-2-yl)benzamide] results in increased expression of SLC13A4 mRNA (PMID 27188386)
- [NOG protein co-treated with Valproic Acid co-treated with the compound co-treated with 4-(5-benzo(1,3)dioxol-5-yl-4-pyridin-2-yl-1H-imidazol-2-yl)benzamide] results in increased expression of SLC16A10 mRNA (PMID 27188386)
- [NOG protein co-treated with Valproic Acid co-treated with the compound co-treated with 4-(5-benzo(1,3)dioxol-5-yl-4-pyridin-2-yl-1H-imidazol-2-yl)benzamide] results in increased expression of SLC16A1 mRNA (PMID 27188386)
- [NOG protein co-treated with Valproic Acid co-treated with the compound co-treated with 4-(5-benzo(1,3)dioxol-5-yl-4-pyridin-2-yl-1H-imidazol-2-yl)benzamide] results in increased expression of SLC16A3 mRNA (PMID 27188386)
- [NOG protein co-treated with Valproic Acid co-treated with the compound co-treated with 4-(5-benzo(1,3)dioxol-5-yl-4-pyridin-2-yl-1H-imidazol-2-yl)benzamide] results in increased expression of SLC16A4 mRNA (PMID 27188386)
- [NOG protein co-treated with Valproic Acid co-treated with the compound co-treated with 4-(5-benzo(1,3)dioxol-5-yl-4-pyridin-2-yl-1H-imidazol-2-yl)benzamide] results in increased expression of SLC16A6 mRNA (PMID 27188386)
- [NOG protein co-treated with Valproic Acid co-treated with the compound co-treated with 4-(5-benzo(1,3)dioxol-5-yl-4-pyridin-2-yl-1H-imidazol-2-yl)benzamide] results in increased expression of SLC16A7 mRNA (PMID 27188386)
- [NOG protein co-treated with Valproic Acid co-treated with the compound co-treated with 4-(5-benzo(1,3)dioxol-5-yl-4-pyridin-2-yl-1H-imidazol-2-yl)benzamide] results in increased expression of SLC17A5 mRNA (PMID 27188386)
- [NOG protein co-treated with Valproic Acid co-treated with the compound co-treated with 4-(5-benzo(1,3)dioxol-5-yl-4-pyridin-2-yl-1H-imidazol-2-yl)benzamide] results in increased expression of SLC18A2 mRNA (PMID 27188386)
- [NOG protein co-treated with Valproic Acid co-treated with the compound co-treated with 4-(5-benzo(1,3)dioxol-5-yl-4-pyridin-2-yl-1H-imidazol-2-yl)benzamide] results in increased expression of SLC18B1 mRNA (PMID 27188386)
- [NOG protein co-treated with Valproic Acid co-treated with the compound co-treated with 4-(5-benzo(1,3)dioxol-5-yl-4-pyridin-2-yl-1H-imidazol-2-yl)benzamide] results in increased expression of SLC19A3 mRNA (PMID 27188386)
- [NOG protein co-treated with Valproic Acid co-treated with the compound co-treated with 4-(5-benzo(1,3)dioxol-5-yl-4-pyridin-2-yl-1H-imidazol-2-yl)benzamide] results in increased expression of SLC1A1 mRNA (PMID 27188386)
- [NOG protein co-treated with Valproic Acid co-treated with the compound co-treated with 4-(5-benzo(1,3)dioxol-5-yl-4-pyridin-2-yl-1H-imidazol-2-yl)benzamide] results in increased expression of SLC1A3 mRNA (PMID 27188386)
- [NOG protein co-treated with Valproic Acid co-treated with the compound co-treated with 4-(5-benzo(1,3)dioxol-5-yl-4-pyridin-2-yl-1H-imidazol-2-yl)benzamide] results in increased expression of SLC1A4 mRNA (PMID 27188386)
- [NOG protein co-treated with Valproic Acid co-treated with the compound co-treated with 4-(5-benzo(1,3)dioxol-5-yl-4-pyridin-2-yl-1H-imidazol-2-yl)benzamide] results in increased expression of SLC22A15 mRNA (PMID 27188386)
- [NOG protein co-treated with Valproic Acid co-treated with the compound co-treated with 4-(5-benzo(1,3)dioxol-5-yl-4-pyridin-2-yl-1H-imidazol-2-yl)benzamide] results in increased expression of SLC24A3 mRNA (PMID 27188386)
- [NOG protein co-treated with Valproic Acid co-treated with the compound co-treated with 4-(5-benzo(1,3)dioxol-5-yl-4-pyridin-2-yl-1H-imidazol-2-yl)benzamide] results in increased expression of SLC25A10 mRNA (PMID 27188386)
- [NOG protein co-treated with Valproic Acid co-treated with the compound co-treated with 4-(5-benzo(1,3)dioxol-5-yl-4-pyridin-2-yl-1H-imidazol-2-yl)benzamide] results in increased expression of SLC25A12 mRNA (PMID 27188386)
- [NOG protein co-treated with Valproic Acid co-treated with the compound co-treated with 4-(5-benzo(1,3)dioxol-5-yl-4-pyridin-2-yl-1H-imidazol-2-yl)benzamide] results in increased expression of SLC25A20 mRNA (PMID 27188386)
- [NOG protein co-treated with Valproic Acid co-treated with the compound co-treated with 4-(5-benzo(1,3)dioxol-5-yl-4-pyridin-2-yl-1H-imidazol-2-yl)benzamide] results in increased expression of SLC25A30 mRNA (PMID 27188386)
- [NOG protein co-treated with Valproic Acid co-treated with the compound co-treated with 4-(5-benzo(1,3)dioxol-5-yl-4-pyridin-2-yl-1H-imidazol-2-yl)benzamide] results in increased expression of SLC25A51 mRNA (PMID 27188386)
- [NOG protein co-treated with Valproic Acid co-treated with the compound co-treated with 4-(5-benzo(1,3)dioxol-5-yl-4-pyridin-2-yl-1H-imidazol-2-yl)benzamide] results in increased expression of SLC27A4 mRNA (PMID 27188386)
- [NOG protein co-treated with Valproic Acid co-treated with the compound co-treated with 4-(5-benzo(1,3)dioxol-5-yl-4-pyridin-2-yl-1H-imidazol-2-yl)benzamide] results in increased expression of SLC27A6 mRNA (PMID 27188386)
- [NOG protein co-treated with Valproic Acid co-treated with the compound co-treated with 4-(5-benzo(1,3)dioxol-5-yl-4-pyridin-2-yl-1H-imidazol-2-yl)benzamide] results in increased expression of SLC2A13 mRNA (PMID 27188386)
- [NOG protein co-treated with Valproic Acid co-treated with the compound co-treated with 4-(5-benzo(1,3)dioxol-5-yl-4-pyridin-2-yl-1H-imidazol-2-yl)benzamide] results in increased expression of SLC2A3 mRNA (PMID 27188386)
- [NOG protein co-treated with Valproic Acid co-treated with the compound co-treated with 4-(5-benzo(1,3)dioxol-5-yl-4-pyridin-2-yl-1H-imidazol-2-yl)benzamide] results in increased expression of SLC30A1 mRNA (PMID 27188386)
- [NOG protein co-treated with Valproic Acid co-treated with the compound co-treated with 4-(5-benzo(1,3)dioxol-5-yl-4-pyridin-2-yl-1H-imidazol-2-yl)benzamide] results in increased expression of SLC30A4 mRNA (PMID 27188386)
- [NOG protein co-treated with Valproic Acid co-treated with the compound co-treated with 4-(5-benzo(1,3)dioxol-5-yl-4-pyridin-2-yl-1H-imidazol-2-yl)benzamide] results in increased expression of SLC31A2 mRNA (PMID 27188386)
- [NOG protein co-treated with Valproic Acid co-treated with the compound co-treated with 4-(5-benzo(1,3)dioxol-5-yl-4-pyridin-2-yl-1H-imidazol-2-yl)benzamide] results in increased expression of SLC33A2 mRNA (PMID 27188386)
- [NOG protein co-treated with Valproic Acid co-treated with the compound co-treated with 4-(5-benzo(1,3)dioxol-5-yl-4-pyridin-2-yl-1H-imidazol-2-yl)benzamide] results in increased expression of SLC35B3 mRNA (PMID 27188386)
- [NOG protein co-treated with Valproic Acid co-treated with the compound co-treated with 4-(5-benzo(1,3)dioxol-5-yl-4-pyridin-2-yl-1H-imidazol-2-yl)benzamide] results in increased expression of SLC35D3 mRNA (PMID 27188386)
- [NOG protein co-treated with Valproic Acid co-treated with the compound co-treated with 4-(5-benzo(1,3)dioxol-5-yl-4-pyridin-2-yl-1H-imidazol-2-yl)benzamide] results in increased expression of SLC35F2 mRNA (PMID 27188386)
- [NOG protein co-treated with Valproic Acid co-treated with the compound co-treated with 4-(5-benzo(1,3)dioxol-5-yl-4-pyridin-2-yl-1H-imidazol-2-yl)benzamide] results in increased expression of SLC35F6 mRNA (PMID 27188386)
- [NOG protein co-treated with Valproic Acid co-treated with the compound co-treated with 4-(5-benzo(1,3)dioxol-5-yl-4-pyridin-2-yl-1H-imidazol-2-yl)benzamide] results in increased expression of SLC35G2 mRNA (PMID 27188386)
- [NOG protein co-treated with Valproic Acid co-treated with the compound co-treated with 4-(5-benzo(1,3)dioxol-5-yl-4-pyridin-2-yl-1H-imidazol-2-yl)benzamide] results in increased expression of SLC38A10 mRNA (PMID 27188386)
- [NOG protein co-treated with Valproic Acid co-treated with the compound co-treated with 4-(5-benzo(1,3)dioxol-5-yl-4-pyridin-2-yl-1H-imidazol-2-yl)benzamide] results in increased expression of SLC38A6 mRNA (PMID 27188386)
- [NOG protein co-treated with Valproic Acid co-treated with the compound co-treated with 4-(5-benzo(1,3)dioxol-5-yl-4-pyridin-2-yl-1H-imidazol-2-yl)benzamide] results in increased expression of SLC39A11 mRNA (PMID 27188386)
- [NOG protein co-treated with Valproic Acid co-treated with the compound co-treated with 4-(5-benzo(1,3)dioxol-5-yl-4-pyridin-2-yl-1H-imidazol-2-yl)benzamide] results in increased expression of SLC39A14 mRNA (PMID 27188386)
- [NOG protein co-treated with Valproic Acid co-treated with the compound co-treated with 4-(5-benzo(1,3)dioxol-5-yl-4-pyridin-2-yl-1H-imidazol-2-yl)benzamide] results in increased expression of SLC39A8 mRNA (PMID 27188386)
- [NOG protein co-treated with Valproic Acid co-treated with the compound co-treated with 4-(5-benzo(1,3)dioxol-5-yl-4-pyridin-2-yl-1H-imidazol-2-yl)benzamide] results in increased expression of SLC40A1 mRNA (PMID 27188386)
- [NOG protein co-treated with Valproic Acid co-treated with the compound co-treated with 4-(5-benzo(1,3)dioxol-5-yl-4-pyridin-2-yl-1H-imidazol-2-yl)benzamide] results in increased expression of SLC43A1 mRNA (PMID 27188386)
- [NOG protein co-treated with Valproic Acid co-treated with the compound co-treated with 4-(5-benzo(1,3)dioxol-5-yl-4-pyridin-2-yl-1H-imidazol-2-yl)benzamide] results in increased expression of SLC44A1 mRNA (PMID 27188386)
- [NOG protein co-treated with Valproic Acid co-treated with the compound co-treated with 4-(5-benzo(1,3)dioxol-5-yl-4-pyridin-2-yl-1H-imidazol-2-yl)benzamide] results in increased expression of SLC44A3 mRNA (PMID 27188386)
- [NOG protein co-treated with Valproic Acid co-treated with the compound co-treated with 4-(5-benzo(1,3)dioxol-5-yl-4-pyridin-2-yl-1H-imidazol-2-yl)benzamide] results in increased expression of SLC46A1 mRNA (PMID 27188386)
- [NOG protein co-treated with Valproic Acid co-treated with the compound co-treated with 4-(5-benzo(1,3)dioxol-5-yl-4-pyridin-2-yl-1H-imidazol-2-yl)benzamide] results in increased expression of SLC46A3 mRNA (PMID 27188386)
- [NOG protein co-treated with Valproic Acid co-treated with the compound co-treated with 4-(5-benzo(1,3)dioxol-5-yl-4-pyridin-2-yl-1H-imidazol-2-yl)benzamide] results in increased expression of SLC47A1 mRNA (PMID 27188386)
- [NOG protein co-treated with Valproic Acid co-treated with the compound co-treated with 4-(5-benzo(1,3)dioxol-5-yl-4-pyridin-2-yl-1H-imidazol-2-yl)benzamide] results in increased expression of SLC49A4 mRNA (PMID 27188386)
- [NOG protein co-treated with Valproic Acid co-treated with the compound co-treated with 4-(5-benzo(1,3)dioxol-5-yl-4-pyridin-2-yl-1H-imidazol-2-yl)benzamide] results in increased expression of SLC4A11 mRNA (PMID 27188386)
- [NOG protein co-treated with Valproic Acid co-treated with the compound co-treated with 4-(5-benzo(1,3)dioxol-5-yl-4-pyridin-2-yl-1H-imidazol-2-yl)benzamide] results in increased expression of SLC4A8 mRNA (PMID 27188386)
- [NOG protein co-treated with Valproic Acid co-treated with the compound co-treated with 4-(5-benzo(1,3)dioxol-5-yl-4-pyridin-2-yl-1H-imidazol-2-yl)benzamide] results in increased expression of SLC52A3 mRNA (PMID 27188386)
- [NOG protein co-treated with Valproic Acid co-treated with the compound co-treated with 4-(5-benzo(1,3)dioxol-5-yl-4-pyridin-2-yl-1H-imidazol-2-yl)benzamide] results in increased expression of SLC5A12 mRNA (PMID 27188386)
- [NOG protein co-treated with Valproic Acid co-treated with the compound co-treated with 4-(5-benzo(1,3)dioxol-5-yl-4-pyridin-2-yl-1H-imidazol-2-yl)benzamide] results in increased expression of SLC66A1LP mRNA (PMID 27188386)
- [NOG protein co-treated with Valproic Acid co-treated with the compound co-treated with 4-(5-benzo(1,3)dioxol-5-yl-4-pyridin-2-yl-1H-imidazol-2-yl)benzamide] results in increased expression of SLC66A3 mRNA (PMID 27188386)
- [NOG protein co-treated with Valproic Acid co-treated with the compound co-treated with 4-(5-benzo(1,3)dioxol-5-yl-4-pyridin-2-yl-1H-imidazol-2-yl)benzamide] results in increased expression of SLC7A10 mRNA (PMID 27188386)
- [NOG protein co-treated with Valproic Acid co-treated with the compound co-treated with 4-(5-benzo(1,3)dioxol-5-yl-4-pyridin-2-yl-1H-imidazol-2-yl)benzamide] results in increased expression of SLC7A11 mRNA (PMID 27188386)
- [NOG protein co-treated with Valproic Acid co-treated with the compound co-treated with 4-(5-benzo(1,3)dioxol-5-yl-4-pyridin-2-yl-1H-imidazol-2-yl)benzamide] results in increased expression of SLC7A1 mRNA (PMID 27188386)
- [NOG protein co-treated with Valproic Acid co-treated with the compound co-treated with 4-(5-benzo(1,3)dioxol-5-yl-4-pyridin-2-yl-1H-imidazol-2-yl)benzamide] results in increased expression of SLC7A2 mRNA (PMID 27188386)
- [NOG protein co-treated with Valproic Acid co-treated with the compound co-treated with 4-(5-benzo(1,3)dioxol-5-yl-4-pyridin-2-yl-1H-imidazol-2-yl)benzamide] results in increased expression of SLC7A5 mRNA (PMID 27188386)
- [NOG protein co-treated with Valproic Acid co-treated with the compound co-treated with 4-(5-benzo(1,3)dioxol-5-yl-4-pyridin-2-yl-1H-imidazol-2-yl)benzamide] results in increased expression of SLC8A1 mRNA (PMID 27188386)
- [NOG protein co-treated with Valproic Acid co-treated with the compound co-treated with 4-(5-benzo(1,3)dioxol-5-yl-4-pyridin-2-yl-1H-imidazol-2-yl)benzamide] results in increased expression of SLC8A3 mRNA (PMID 27188386)
- [NOG protein co-treated with Valproic Acid co-treated with the compound co-treated with 4-(5-benzo(1,3)dioxol-5-yl-4-pyridin-2-yl-1H-imidazol-2-yl)benzamide] results in increased expression of SLCO1A2 mRNA (PMID 27188386)
- [NOG protein co-treated with Valproic Acid co-treated with the compound co-treated with 4-(5-benzo(1,3)dioxol-5-yl-4-pyridin-2-yl-1H-imidazol-2-yl)benzamide] results in increased expression of SLCO1B1 mRNA (PMID 27188386)
- [NOG protein co-treated with Valproic Acid co-treated with the compound co-treated with 4-(5-benzo(1,3)dioxol-5-yl-4-pyridin-2-yl-1H-imidazol-2-yl)benzamide] results in increased expression of SLCO4C1 mRNA (PMID 27188386)
- [NOG protein co-treated with Valproic Acid co-treated with the compound co-treated with 4-(5-benzo(1,3)dioxol-5-yl-4-pyridin-2-yl-1H-imidazol-2-yl)benzamide] results in increased expression of SLF2 mRNA (PMID 27188386)
- [NOG protein co-treated with Valproic Acid co-treated with the compound co-treated with 4-(5-benzo(1,3)dioxol-5-yl-4-pyridin-2-yl-1H-imidazol-2-yl)benzamide] results in increased expression of SLFN11 mRNA (PMID 27188386)
- [NOG protein co-treated with Valproic Acid co-treated with the compound co-treated with 4-(5-benzo(1,3)dioxol-5-yl-4-pyridin-2-yl-1H-imidazol-2-yl)benzamide] results in increased expression of SLFN12 mRNA (PMID 27188386)
- [NOG protein co-treated with Valproic Acid co-treated with the compound co-treated with 4-(5-benzo(1,3)dioxol-5-yl-4-pyridin-2-yl-1H-imidazol-2-yl)benzamide] results in increased expression of SLFN13 mRNA (PMID 27188386)
- [NOG protein co-treated with Valproic Acid co-treated with the compound co-treated with 4-(5-benzo(1,3)dioxol-5-yl-4-pyridin-2-yl-1H-imidazol-2-yl)benzamide] results in increased expression of SLFN5 mRNA (PMID 27188386)
- [NOG protein co-treated with Valproic Acid co-treated with the compound co-treated with 4-(5-benzo(1,3)dioxol-5-yl-4-pyridin-2-yl-1H-imidazol-2-yl)benzamide] results in increased expression of SLIT1 mRNA (PMID 27188386)
- [NOG protein co-treated with Valproic Acid co-treated with the compound co-treated with 4-(5-benzo(1,3)dioxol-5-yl-4-pyridin-2-yl-1H-imidazol-2-yl)benzamide] results in increased expression of SLIT2 mRNA (PMID 27188386)
- [NOG protein co-treated with Valproic Acid co-treated with the compound co-treated with 4-(5-benzo(1,3)dioxol-5-yl-4-pyridin-2-yl-1H-imidazol-2-yl)benzamide] results in increased expression of SLIT3 mRNA (PMID 27188386)
- [NOG protein co-treated with Valproic Acid co-treated with the compound co-treated with 4-(5-benzo(1,3)dioxol-5-yl-4-pyridin-2-yl-1H-imidazol-2-yl)benzamide] results in increased expression of SLITRK3 mRNA (PMID 27188386)
- [NOG protein co-treated with Valproic Acid co-treated with the compound co-treated with 4-(5-benzo(1,3)dioxol-5-yl-4-pyridin-2-yl-1H-imidazol-2-yl)benzamide] results in increased expression of SLITRK4 mRNA (PMID 27188386)
- [NOG protein co-treated with Valproic Acid co-treated with the compound co-treated with 4-(5-benzo(1,3)dioxol-5-yl-4-pyridin-2-yl-1H-imidazol-2-yl)benzamide] results in increased expression of SLITRK5 mRNA (PMID 27188386)
- [NOG protein co-treated with Valproic Acid co-treated with the compound co-treated with 4-(5-benzo(1,3)dioxol-5-yl-4-pyridin-2-yl-1H-imidazol-2-yl)benzamide] results in increased expression of SLITRK6 mRNA (PMID 27188386)
- [NOG protein co-treated with Valproic Acid co-treated with the compound co-treated with 4-(5-benzo(1,3)dioxol-5-yl-4-pyridin-2-yl-1H-imidazol-2-yl)benzamide] results in increased expression of SLN mRNA (PMID 27188386)
- [NOG protein co-treated with Valproic Acid co-treated with the compound co-treated with 4-(5-benzo(1,3)dioxol-5-yl-4-pyridin-2-yl-1H-imidazol-2-yl)benzamide] results in increased expression of SMAD7 mRNA (PMID 27188386)
- [NOG protein co-treated with Valproic Acid co-treated with the compound co-treated with 4-(5-benzo(1,3)dioxol-5-yl-4-pyridin-2-yl-1H-imidazol-2-yl)benzamide] results in increased expression of SMAGP mRNA (PMID 27188386)
- [NOG protein co-treated with Valproic Acid co-treated with the compound co-treated with 4-(5-benzo(1,3)dioxol-5-yl-4-pyridin-2-yl-1H-imidazol-2-yl)benzamide] results in increased expression of SMARCA2 mRNA (PMID 27188386)
- [NOG protein co-treated with Valproic Acid co-treated with the compound co-treated with 4-(5-benzo(1,3)dioxol-5-yl-4-pyridin-2-yl-1H-imidazol-2-yl)benzamide] results in increased expression of SMDT1 mRNA (PMID 27188386)
- [NOG protein co-treated with Valproic Acid co-treated with the compound co-treated with 4-(5-benzo(1,3)dioxol-5-yl-4-pyridin-2-yl-1H-imidazol-2-yl)benzamide] results in increased expression of SMKR1 mRNA (PMID 27188386)

Compound: dorsomorphin (MeSH C516138)
